# probable ATP-binding component of ABC transporter (PA4909)

Organism: Pseudomonas aeruginosa PAO1
Location: Cytoplasmic Membrane
Specific function: ATPase activity, ATP binding

## Gene Ontology
Function: ATPase activity; ATP binding